Compound: Acetate
KEGG compound C00033
Also called: Acetic acid; Ethanoic acid

Properties
Formula: C2H4O2
Exact mass: 60.0211
Mol weight: 60.05

Reactions
Acetyl-CoA + H2O <=> CoA + Acetate (R00227, EC 3.1.2.1)
ATP + Acetate + CoA <=> ADP + Acetyl-CoA + Orthophosphate (R00229, EC 6.2.1.13)
ATP + Acetate + CoA <=> AMP + Diphosphate + Acetyl-CoA (R00235, EC 6.2.1.1)
ATP + Acetate <=> ADP + Acetyl phosphate (R00315, EC 2.7.2.1, 2.7.2.15)
ATP + Acetate <=> Diphosphate + Acetyl adenylate (R00316, EC 6.2.1.1)
Acetyl phosphate + H2O <=> Acetate + Orthophosphate (R00317, EC 3.6.1.7)
Phosphonoacetate + H2O <=> Acetate + Orthophosphate (R00318, EC 3.11.1.2)
(S)-Lactate + Oxygen <=> Acetate + CO2 + H2O (R00319, EC 1.13.12.4)
Diphosphate + Acetate <=> Orthophosphate + Acetyl phosphate (R00320, EC 2.7.2.12)
Acetamide + H2O <=> Acetate + Ammonia (R00321, EC 3.5.1.4)
Acetyl adenylate + H2O <=> AMP + Acetate (R00322, EC 3.6.1.20)
Acetylpyruvate + H2O <=> Acetate + Pyruvate (R00324, EC 3.7.1.6)
(S)-2-Methylmalate <=> Acetate + Pyruvate (R00325, EC 4.1.3.22)
Acetaldehyde + Acceptor + H2O <=> Acetate + Reduced acceptor (R00326, EC 1.2.99.6)
6-Acetyl-D-glucose + H2O <=> D-Glucose + Acetate (R00327, EC 3.1.1.33)
Oxaloacetate + H2O <=> Oxalate + Acetate (R00338, EC 3.7.1.1)
Citrate <=> Acetate + Oxaloacetate (R00362, EC 4.1.3.6)
Acyl-CoA + Acetate <=> Fatty acid anion + Acetyl-CoA (R00393, EC 2.8.3.8)
N6-Acetyl-L-lysine + H2O <=> Acetate + L-Lysine (R00458, EC 3.5.1.17)
N-Acetyl-L-aspartate + H2O <=> Acetate + L-Aspartate (R00488, EC 3.5.1.15)
Acetic ester + H2O <=> Alcohol + Acetate (R00628, EC 3.1.1.6)
O-Acetyl-L-homoserine + Methanethiol <=> L-Methionine + Acetate (R00651, EC 2.5.1.49)
N-Acetylornithine + H2O <=> Acetate + L-Ornithine (R00669, EC 3.5.1.14, 3.5.1.16)
Acetaldehyde + NAD+ + H2O <=> Acetate + NADH + H+ (R00710, EC 1.2.1.3, 1.2.1.5)
Acetaldehyde + NADP+ + H2O <=> Acetate + NADPH + H+ (R00711, EC 1.2.1.4, 1.2.1.5)
Acetyl-CoA + Malonate <=> Acetate + Malonyl-CoA (R00743, EC 2.8.3.3)
O-Acetyl-L-serine + Hydrogen sulfide <=> L-Cysteine + Acetate (R00897, EC 2.5.1.47, 2.5.1.65)
N-Acetyl-beta-alanine + H2O <=> Acetate + beta-Alanine (R00909, EC 3.5.1.21)
Acetyl-CoA + Propanoate <=> Acetate + Propanoyl-CoA (R00928, EC 2.8.3.1)
PQQ + Acetaldehyde + H2O <=> PQQH2 + Acetate (R01019, EC 1.2.5.2)
Acetylcholine + H2O <=> Choline + Acetate (R01026, EC 3.1.1.7, 3.1.1.8)
N-Acetylputrescine + H2O <=> Acetate + Putrescine (R01156, EC 3.5.1.62)
Butanoyl-CoA + Acetate <=> Butanoic acid + Acetyl-CoA (R01179, EC 2.8.3.8)
N-Acetyl-D-glucosamine + H2O <=> D-Glucosamine + Acetate (R01200, EC 3.5.1.33)
Phenol + Acetate <=> Phenyl acetate + H2O (R01241, EC 3.1.1.2)
O-Acetyl-L-homoserine + Hydrogen sulfide <=> L-Homocysteine + Acetate (R01287, EC 2.5.1.49)
4-Hydroxybenzoate + Acetate + NADH + H+ <=> 4-Coumarate + 2 H2O + NAD+ (R01308)
Acetyl-CoA + Citrate <=> Acetate + (3S)-Citryl-CoA (R01323, EC 2.8.3.10)
Acetoacetyl-CoA + Acetate <=> Acetoacetate + Acetyl-CoA (R01359, EC 2.8.3.8)
Benzoate + Acetate + NADH + H+ <=> trans-Cinnamate + 2 H2O + NAD+ (R01426)
2-(Acetamidomethylene)succinate + 2 H2O <=> Acetate + Succinate semialdehyde + Ammonia + CO2 (R01649, EC 3.5.1.29)
N-Acetyl-O-acetylneuraminate + H2O <=> N-Acetylneuraminate + Acetate (R01810, EC 3.1.1.53)
4-Aminobutanoate + Acetate <=> 4-Acetamidobutanoate + H2O (R01987, EC 3.5.1.63)
O-Acetyl-L-homoserine + Thiosulfate + Thioredoxin + H+ <=> L-Homocysteine + Sulfite + Thioredoxin disulfide + Acetate (R02026)
N-Acetyl-D-glucosamine 6-phosphate + H2O <=> D-Glucosamine 6-phosphate + Acetate (R02059, EC 3.5.1.25)
5-Acetamidopentanoate + H2O <=> Acetate + 5-Aminopentanoate (R02276, EC 3.5.1.63)
Chitin + n H2O <=> Chitosan + n Acetate (R02333, EC 3.5.1.41)
N6-Acetyl-LL-2,6-diaminoheptanedioate + H2O <=> Acetate + LL-2,6-Diaminoheptanedioate (R02733, EC 3.5.1.47)
Aspirin + H2O <=> Salicylate + Acetate (R02942, EC 3.1.1.55)
Acetyl-CoA + Citramalate <=> Acetate + (3S)-Citramalyl-CoA (R02955, EC 2.8.3.11)
Cephalosporin C + H2O <=> Deacetylcephalosporin C + Acetate (R03062, EC 3.1.1.41)
O-Acetyl-L-serine + Uracil <=> 3-(Uracil-1-yl)-L-alanine + Acetate (R03131, EC 2.5.1.53)
O-Acetyl-L-serine + Thiosulfate <=> S-Sulfo-L-cysteine + Acetate (R03132, EC 2.5.1.144, 2.5.1.47)
O-Acetyl-L-serine + Zeatin <=> Lupinate + Acetate (R03133, EC 2.5.1.50)
O-Acetyl-L-serine + Pyrazole <=> 3-(Pyrazol-1-yl)-L-alanine + Acetate (R03134, EC 2.5.1.51)
Pyruvate + Ubiquinone + H2O <=> Acetate + Ubiquinol + CO2 (R03145, EC 1.2.5.1)
Acetyl-CoA + (S)-2-Methylmalate <=> Acetate + (3S)-Citramalyl-CoA (R03153, EC 2.8.3.11)
O-Acetyl-L-homoserine + L-Cysteine <=> L-Cystathionine + Acetate (R03217, EC 2.5.1.48)
N-Acetyl-D-glucosaminylphosphatidylinositol + H2O <=> 6-(alpha-D-Glucosaminyl)-1-phosphatidyl-1D-myo-inositol + Acetate (R03482, EC 3.5.1.89)
O-Acetyl-L-serine + Hydrogen selenide <=> L-Selenocysteine + Acetate (R03601, EC 2.5.1.47)
Acetyl-CoA + (E)-Glutaconate <=> Acetate + Glutaconyl-1-CoA (R03884, EC 2.8.3.12)
Acetyl-CoA + 2-Hydroxyglutarate <=> Acetate + 2-Hydroxyglutaryl-CoA (R04000, EC 2.8.3.12)
1-Alkyl-2-acetyl-sn-glycerol + H2O <=> 1-Alkyl-sn-glycerol + Acetate (R04043, EC 3.1.1.71)
4-Acetamidobutanoyl-CoA + H2O <=> Acetate + 4-Aminobutanoyl-CoA (R04056, EC 3.5.1.51)
Acetyl-CoA + 5-Hydroxypentanoate <=> Acetate + 5-Hydroxypentanoyl-CoA (R04057, EC 2.8.3.14)
O-Acetyl-L-serine + 3,4-Dihydroxypyridine + H+ <=> 3-(3,4-Dihydroxypyridin-1-yl)-L-alanine + Acetate (R04091, EC 2.5.1.52)
4-Methylumbelliferyl acetate + H2O <=> 4-Methylumbelliferone + Acetate (R04141, EC 3.1.1.56)
N-Acetyl-D-galactosaminoglycan + H2O <=> D-Galactosaminoglycan + Acetate (R04146, EC 3.1.1.58)
6-Acetamido-2-oxohexanoate + H2O <=> Acetate + 6-Amino-2-oxohexanoate (R04174, EC 3.5.1.17)
2-(Hydroxymethyl)-3-(acetamidomethylene)succinate + 2 H2O <=> Acetate + 2-(Hydroxymethyl)-4-oxobutanoate + Ammonia + CO2 (R04397, EC 3.5.1.66)
ATP + Acetate + Holo-[citrate (pro-3S)-lyase] <=> AMP + Diphosphate + Acetyl-[citrate (pro-3S)-lyase] (R04449, EC 6.2.1.22)
Acetyl-[citrate (pro-3S)-lyase] + H2O <=> Holo-[citrate (pro-3S)-lyase] + Acetate (R04450, EC 3.1.2.16)
2-Acetyl-1-alkyl-sn-glycero-3-phosphocholine + H2O <=> 1-Organyl-2-lyso-sn-glycero-3-phosphocholine + Acetate (R04452, EC 3.1.1.47)
5-(4-Acetoxybut-1-ynyl)-2,2'-bithiophene + H2O <=> 5-(4-Hydroxybut-1-ynyl)-2,2'-bithiophene + Acetate (R04490, EC 3.1.1.54)
5-(3,4-Diacetoxybut-1-ynyl)-2,2'-bithiophene + H2O <=> 5-(3-Hydroxy-4-acetoxybut-1-ynyl)-2,2'-bithiophene + Acetate (R04525, EC 3.1.1.66)
UDP-3-O-(3-hydroxytetradecanoyl)-N-acetylglucosamine + H2O <=> UDP-3-O-(3-hydroxytetradecanoyl)-D-glucosamine + Acetate (R04587, EC 3.5.1.108)
N-Acetylarylalkylamine + H2O <=> Arylalkylamine + Acetate (R04727, EC 3.5.1.76)
7-O-Acetylsalutaridinol <=> Thebaine + Acetate (R04769, EC 4.2.99.24)
O-Acetyl-L-serine + Thiosulfate + Thioredoxin + H+ <=> L-Cysteine + Sulfite + Thioredoxin disulfide + Acetate (R04859, EC 2.5.1.47, 2.5.1.49)
O-Acetyl-L-homoserine + L-Selenocysteine <=> L-Selenocystathionine + Acetate (R04945, EC 2.5.1.48)
2-Hydroxy-2,4-pentadienoate + Acetate <=> 2-Hydroxy-6-keto-2,4-heptadienoate + H2O (R05138, EC 3.7.1.25)
N-Acetyl-D-galactosamine 6-phosphate + H2O <=> D-Galactosamine 6-phosphate + Acetate (R05168, EC 3.5.1.-)
Precorrin 6X + Acetate + S-Adenosyl-L-homocysteine <=> Precorrin 5 + S-Adenosyl-L-methionine + H2O (R05219, EC 2.1.1.152)
4-Hydroxybutanoic acid + Acetyl-CoA <=> 4-Hydroxybutyryl-CoA + Acetate (R05336, EC 2.8.3.-)
Lactoyl-CoA + Acetate <=> (S)-Lactate + Acetyl-CoA (R05508, EC 2.8.3.1)
Acetyl-CoA + Acrylic acid <=> Acetate + Propenoyl-CoA (R05509, EC 2.8.3.12)
N-Acetylpuromycin + H2O <=> Puromycin + Acetate (R05677)
17-O-Acetylnorajmaline + H2O <=> Norajmaline + Acetate (R05880, EC 3.1.1.80)
G00143 + H2O <=> G00144 + Acetate (R05917, EC 3.5.1.89)
beta-1,4-Poly-N-acetyl-D-glucosamine + n H2O <=> Chitosan + n Acetate (R06241, EC 3.5.1.41)
4-Hydroxyphenyl acetate + H2O <=> Hydroquinone + Acetate (R06893, EC 3.1.1.2)
Pentane-2,4-dione + Oxygen <=> Acetate + Methylglyoxal (R07183, EC 1.13.11.50)
N8-Acetylspermidine + H2O <=> Acetate + Spermidine (R07300, EC 3.5.1.48)
N-(2-Phenylethyl)-acetamide + H2O <=> Phenethylamine + Acetate (R07301, EC 3.5.1.85)
Phenyl acetate + H2O <=> Phenol + Acetate (R07342, EC 3.1.1.2)
17-O-Acetylajmaline + H2O <=> Ajmaline + Acetate (R07513, EC 3.1.1.80)
3-Hydroxy-5-oxohexanoate + Acetyl-CoA <=> 3-Hydroxy-5-oxohexanoyl-CoA + Acetate (R07832, EC 2.8.3.8)
3-Hydroxy-3-(4-methylpent-3-en-1-yl)glutaryl-CoA <=> 7-Methyl-3-oxo-6-octenoyl-CoA + Acetate (R08090, EC 4.1.3.26, 4.1.3.4)
17alpha-Hydroxyprogesterone + NADPH + H+ + Oxygen <=> Androstenedione + Acetate + NADP+ + H2O (R08206, EC 1.14.13.54)
17alpha-Hydroxypregnenolone + [Reduced NADPH---hemoprotein reductase] + Oxygen <=> Dehydroepiandrosterone + Acetate + [Oxidized NADPH---hemoprotein reductase] + H2O (R08517, EC 1.14.14.32)
17alpha-Hydroxyprogesterone + [Reduced NADPH---hemoprotein reductase] + Oxygen <=> Androstenedione + Acetate + [Oxidized NADPH---hemoprotein reductase] + H2O (R08518, EC 1.14.14.32)
N-Acetyl-4-O-acetylneuraminate + H2O <=> N-Acetylneuraminate + Acetate (R08600, EC 3.1.1.53)
N-Acetyl-9-O-acetylneuraminate + H2O <=> N-Acetylneuraminate + Acetate (R08601, EC 3.1.1.53)
N-Acetylphosphinothricin + H2O <=> L-Phosphinothricin + Acetate (R08874)
N-Acetylbialaphos + H2O <=> Bialaphos + Acetate (R08876)
2'-N-Acetylparomamine + H2O <=> Paromamine + Acetate (R08895, EC 3.5.1.112)
2'''-N-Acetyl-6'''-deamino-6'''-hydroxyneomycin C + H2O <=> 6'''-Deamino-6'''-hydroxyneomycin C + Acetate (R08901, EC 3.5.1.113)
Acetyl-[acyl-carrier protein] + Malonate <=> Malonyl-[acyl-carrier protein] + Acetate (R08944, EC 2.3.1.187)
N-Acetyl-L-citrulline + H2O <=> Acetate + L-Citrulline (R09107, EC 3.5.1.16)
ATP + Acetate + Acyl-carrier protein <=> AMP + Diphosphate + Acetyl-[acyl-carrier protein] (R09475, EC 6.2.1.35)
Malonate <=> Acetate + CO2 (R09483, EC 4.1.1.88)
1-O-(2-Acetamido-2-deoxy-alpha-D-glucopyranosyl)-1D-myo-inositol + H2O <=> 1-O-(2-Amino-2-deoxy-alpha-D-glucopyranosyl)-1D-myo-inositol + Acetate (R09651, EC 3.5.1.103)
Peptidoglycan(N-acetyl-D-glucosamine) + n H2O <=> Peptidoglycan-D-glucosamine + n Acetate (R09721, EC 3.5.1.104)
N(alpha)-Acetyl-L-2,4-diaminobutyrate + H2O <=> L-2,4-Diaminobutanoate + Acetate (R09801, EC 3.5.1.125)
Isoeugenol + Acetate + NADP+ <=> Coniferyl acetate + NADPH + H+ (R09931, EC 1.1.1.319)
Coniferyl acetate + NADPH + H+ <=> Eugenol + NADP+ + Acetate (R10248, EC 1.1.1.318)
Coumaryl acetate + NADPH + H+ <=> Chavicol + NADP+ + Acetate (R10249, EC 1.1.1.318)
Coumaryl acetate + NADPH + H+ <=> Isochavicol + Acetate + NADP+ (R10289, EC 1.1.1.319)
O-Acetyl-L-serine + L-Homocysteine <=> L-Cystathionine + Acetate (R10305, EC 2.5.1.134)
Succinyl-CoA + Acetate <=> Acetyl-CoA + Succinate (R10343, EC 2.8.3.18)
Versiconol acetate + H2O <=> Versiconol + Acetate (R10398, EC 3.1.1.94)
Versiconal hemiacetal acetate + H2O <=> Versiconal + Acetate (R10401, EC 3.1.1.94)
O-Acetyl-L-serine + Hydroxyurea <=> O-Ureido-L-serine + Acetate (R10461, EC 2.6.99.3)
S-Substituted N-acetyl-L-cysteine + H2O <=> S-Substituted L-cysteine + Acetate (R10553, EC 3.5.1.114, 3.5.1.14)
Acetyl-CoA + Itaconate <=> Acetate + Itaconyl-CoA (R10600, EC 2.8.3.-)
Acetyl-CoA + Oxalate <=> Acetate + Oxalyl-CoA (R10614, EC 2.8.3.19)
Methyl acetate + H2O <=> Acetate + Methanol (R10705, EC 3.1.1.114)
O-Acetyl-L-serine + Isoxazolin-5-one <=> 3-(5-Oxoisoxazolin-2-yl)-L-alanine + Acetate (R10839, EC 2.5.1.118)
O-Acetyl-L-serine + Isoxazolin-5-one <=> 3-(5-Oxoisoxazolin-4-yl)-L-alanine + Acetate (R10840, EC 2.5.1.119)
Bacteriohopanetetrol-acetylglucosamine + H2O <=> Bacteriohopanetetrol-glucosamine + Acetate (R11116)
2'''-N-Acetyl-6'''-deamino-6'''-hydroxyparomomycin II + H2O <=> 6'''-Deamino-6'''-hydroxyparomomycin II + Acetate (R11283, EC 3.5.1.-)
3-O-Acetylpapaveroxine + H2O <=> Papaveroxine + Acetate (R11693, EC 3.1.1.105)
4'-O-Desmethyl-3-O-acetylpapaveroxine + H2O <=> 4'-O-Desmethylpapaveroxine + Acetate (R11694, EC 3.1.1.105)
Chitobiose + H2O <=> N-Acetyl-beta-D-glucosaminyl-(1->4)-D-glucosamine + Acetate (R11889, EC 3.5.1.105)
Acetylhydrazine + H2O <=> Hydrazine + Acetate (R11903, EC 3.5.1.-)
3-O-Acetylpapaveroxine + H2O <=> Narcotine hemiacetal + Acetate (R12347, EC 3.1.1.105)
3''-O-Acetyl-ADP-D-ribose + H2O <=> ADP-ribose + Acetate (R12390, EC 3.1.1.106)
O-Acetyl-ADP-ribose + H2O <=> ADP-ribose + Acetate (R12391, EC 3.1.1.106)
2,4-Diacetylphloroglucinol + H2O <=> 2-Acetylphloroglucinol + Acetate (R12392, EC 3.7.1.24)
Ethyl acetate + H2O <=> Acetate + Ethanol (R12515, EC 3.1.1.113)
Isoamyl acetate + H2O <=> 3-Methylbutanol + Acetate (R12516, EC 3.1.1.112)
N4-Acetylcytidine + H2O <=> Cytidine + Acetate (R12635, EC 3.5.1.135)
Chitobiose + H2O <=> beta-D-Glucosaminyl-(1->4)-N-acetyl-D-glucosamine + Acetate (R12671, EC 3.5.1.136)
UDP-3-O-[(3R)-3-hydroxyacyl]-N-acetyl-alpha-D-glucosamine + H2O <=> UDP-3-O-[(3R)-3-hydroxyacyl]-alpha-D-glucosamine + Acetate (R12926, EC 3.5.1.108)
Poly[(1->4)-beta-D-glucuronosyl-(1->4)-N-acetyl-alpha-D-glucosaminyl] + H2O <=> Heparosan D-glucuronate + Acetate (R13046, EC 3.5.1.-)
5alpha-Pregnane-3alpha,17alpha-diol-20-one + [Reduced NADPH---hemoprotein reductase] + Oxygen <=> Androsterone + Acetate + [Oxidized NADPH---hemoprotein reductase] + H2O (R13218, EC 1.14.14.32)
3-Hydroxy-3-(4-hydroxyphenyl)propanoate <=> 4-Hydroxybenzaldehyde + Acetate (R13288, EC 4.1.2.66)
4-Coumarate + H2O <=> 4-Hydroxybenzaldehyde + Acetate (R13289, EC 4.1.2.66)
3-Hydroxy-3-(4-hydroxy-3-methoxyphenyl)propanoate <=> 4-Hydroxy-3-methoxy-benzaldehyde + Acetate (R13323, EC 4.1.2.65)
Ferulate + H2O <=> 4-Hydroxy-3-methoxy-benzaldehyde + Acetate (R13324, EC 4.1.2.65)
Dihydroprecondylocarpine acetate <=> Dehydrosecodine + Acetate (R13376, EC 1.3.1.128)
Dehydrosecodine + Acetate + NADP+ <=> Precondylocarpine acetate + NADPH + H+ (R13445, EC 1.3.1.128)
21-Deoxycortisol + [Reduced NADPH---hemoprotein reductase] + Oxygen <=> 11beta-Hydroxyandrost-4-ene-3,17-dione + Acetate + [Oxidized NADPH---hemoprotein reductase] + H2O (R13460, EC 1.14.14.32)

Pathways
Glycolysis / Gluconeogenesis (map00010)
Taurine and hypotaurine metabolism (map00430)
Phosphonate and phosphinate metabolism (map00440)
Glycosaminoglycan biosynthesis - heparan sulfate / heparin (map00534)
Pyruvate metabolism (map00620)
Glyoxylate and dicarboxylate metabolism (map00630)
C5-Branched dibasic acid metabolism (map00660)
Methane metabolism (map00680)
Carbon fixation pathways in prokaryotes (map00720)
Zeatin biosynthesis (map00908)
Sulfur metabolism (map00920)
Metabolic pathways (map01100)
Biosynthesis of secondary metabolites (map01110)
Microbial metabolism in diverse environments (map01120)
Carbon metabolism (map01200)
Degradation of aromatic compounds (map01220)
Cholinergic synapse (map04725)
Alcoholic liver disease (map04936)
Carbohydrate digestion and absorption (map04973)
Protein digestion and absorption (map04974)

Modules
Methanogenesis, acetate => methane (M00357)
Phosphate acetyltransferase-acetate kinase pathway, acetyl-CoA => acetate (M00579)

Classification
Compounds with biological roles > Organic acids > Carboxylic acids > Monocarboxylic acids
Lipids > FA  Fatty acyls > FA01 Fatty Acids and Conjugates > FA0101 Straight chain fatty acids

Comment
Same as: D00010

Cross-references
CAS: 64-19-7
PubChem: 3335
ChEBI: 15366 30089
LIPIDMAPS: LMFA01010002
KNApSAcK: C00001176
PDB-CCD: ACT[PDBj] ACY[PDBj]
J-GLOBAL: J2.355H
